GABRA1+GABRB2
Organism: Homo sapiens

Ligands in cell-cell communication lists:
GABA (made or released through SLC32A1+GAD1): listed by CellPhoneDB v5; Signaling by GABA; ligand-receptor
GABA (made or released through SLC32A1+GAD2): listed by CellPhoneDB v5; Signaling by GABA; ligand-receptor
GABA (made or released through SLC6A1+GAD1): listed by CellPhoneDB v5; Signaling by GABA; ligand-receptor
GABA (made or released through SLC6A1+GAD2): listed by CellPhoneDB v5; Signaling by GABA; ligand-receptor
GABA (made or released through SLC6A11+GAD1): listed by CellPhoneDB v5; Signaling by GABA; ligand-receptor
GABA (made or released through SLC6A11+GAD2): listed by CellPhoneDB v5; Signaling by GABA; ligand-receptor
GABA (made or released through SLC6A12+GAD1): listed by CellPhoneDB v5; Signaling by GABA; ligand-receptor
GABA (made or released through SLC6A12+GAD2): listed by CellPhoneDB v5; Signaling by GABA; ligand-receptor
GABA (made or released through SLC6A13+GAD1): listed by CellPhoneDB v5; Signaling by GABA; ligand-receptor
GABA (made or released through SLC6A13+GAD2): listed by CellPhoneDB v5; Signaling by GABA; ligand-receptor
GABA (made or released through SLC6A6+GAD1): listed by CellPhoneDB v5; Signaling by GABA; ligand-receptor
GABA (made or released through SLC6A6+GAD2): listed by CellPhoneDB v5; Signaling by GABA; ligand-receptor
GABA (made or released through SLC6A8+GAD1): listed by CellPhoneDB v5; Signaling by GABA; ligand-receptor
GABA (made or released through SLC6A8+GAD2): listed by CellPhoneDB v5; Signaling by GABA; ligand-receptor
GAD1+SLC32A1: listed by OmniPath ligrecextra; PMID 23038269, 34417930
GAD1+SLC6A1: listed by OmniPath ligrecextra; PMID 23038269, 34417930
GAD1+SLC6A11: listed by OmniPath ligrecextra; PMID 23038269, 34417930
GAD1+SLC6A12: listed by OmniPath ligrecextra; PMID 23038269, 34417930
GAD1+SLC6A13: listed by OmniPath ligrecextra; PMID 23038269, 34417930
GAD1+SLC6A6: listed by OmniPath ligrecextra; PMID 23038269, 34417930
GAD1+SLC6A8: listed by OmniPath ligrecextra; PMID 23038269, 34417930
GAD2+SLC32A1: listed by OmniPath ligrecextra; PMID 23038269, 34417930
GAD2+SLC6A1: listed by OmniPath ligrecextra; PMID 23038269, 34417930
GAD2+SLC6A11: listed by OmniPath ligrecextra; PMID 23038269, 34417930
GAD2+SLC6A12: listed by OmniPath ligrecextra; PMID 23038269, 34417930
GAD2+SLC6A13: listed by OmniPath ligrecextra; PMID 23038269, 34417930
GAD2+SLC6A6: listed by OmniPath ligrecextra; PMID 23038269, 34417930
GAD2+SLC6A8: listed by OmniPath ligrecextra; PMID 23038269, 34417930
SLC32A1+GAD1: listed by CellChatDB v2; GABA-A signalling; non-protein signaling; PMID 34417930, 23038269
SLC32A1+GAD2: listed by CellChatDB v2; GABA-A signalling; non-protein signaling; PMID 34417930, 23038269
SLC6A1+GAD1: listed by CellChatDB v2; GABA-A signalling; non-protein signaling; PMID 34417930, 23038269
SLC6A1+GAD2: listed by CellChatDB v2; GABA-A signalling; non-protein signaling; PMID 34417930, 23038269
SLC6A11+GAD1: listed by CellChatDB v2; GABA-A signalling; non-protein signaling; PMID 34417930, 23038269
SLC6A11+GAD2: listed by CellChatDB v2; GABA-A signalling; non-protein signaling; PMID 34417930, 23038269
SLC6A12+GAD1: listed by CellChatDB v2; GABA-A signalling; non-protein signaling; PMID 34417930, 23038269
SLC6A12+GAD2: listed by CellChatDB v2; GABA-A signalling; non-protein signaling; PMID 34417930, 23038269
SLC6A13+GAD1: listed by CellChatDB v2; GABA-A signalling; non-protein signaling; PMID 34417930, 23038269
SLC6A13+GAD2: listed by CellChatDB v2; GABA-A signalling; non-protein signaling; PMID 34417930, 23038269
SLC6A6+GAD1: listed by CellChatDB v2; GABA-A signalling; non-protein signaling; PMID 34417930, 23038269
SLC6A6+GAD2: listed by CellChatDB v2; GABA-A signalling; non-protein signaling; PMID 34417930, 23038269
SLC6A8+GAD1: listed by CellChatDB v2; GABA-A signalling; non-protein signaling; PMID 34417930, 23038269
SLC6A8+GAD2: listed by CellChatDB v2; GABA-A signalling; non-protein signaling; PMID 34417930, 23038269